Ligand: (-)-adrenaline
Type: metabolite, approved drug

Targets:
α1A-adrenoceptor [ADRA1A] (agonist, full agonist; pKi 5.1-6.5; human; PMID 7651358, 7815325, 8564227, 34355529)
α1A-adrenoceptor [ADRA1A] (agonist, full agonist; pEC50 9.1; human; PMID 34355529)
α1B-adrenoceptor [ADRA1B] (agonist, full agonist; pKi 3.9-6.5; human; PMID 7651358, 34355529)
α1B-adrenoceptor [ADRA1B] (agonist, full agonist; pEC50 9.4; human; PMID 34355529)
α1D-adrenoceptor [ADRA1D] (agonist, full agonist; pKi 5.3-7.2; human; PMID 7651358, 8564227, 34355529)
α1D-adrenoceptor [Adra1d] (agonist, full agonist; pKi 6.3; rat; PMID 7969082)
α1D-adrenoceptor [ADRA1D] (agonist, full agonist; pEC50 7.7; human; PMID 34355529)
α2A-adrenoceptor [ADRA2A] (agonist, full agonist; pIC50 6.5; human; PMID 36101495)
α2A-adrenoceptor [ADRA2A] (agonist, full agonist; pKi 3.7-7.4; human; PMID 9824686, 9605427, 36101495)
α2B-adrenoceptor [ADRA2B] (agonist, full agonist; pIC50 7.6; human; PMID 36101495)
α2B-adrenoceptor [ADRA2B] (agonist, full agonist; pKi 3.6-5.2; human; PMID 9605427, 36101495)
α2C-adrenoceptor [ADRA2C] (agonist, full agonist; pIC50 6.7; human; PMID 36101495)
α2C-adrenoceptor [ADRA2C] (agonist, full agonist; pKi 4.9-5.8; human; PMID 9605427, 36101495)
β1-adrenoceptor [ADRB1] (agonist; pKi 4.7-6.0; human; PMID 2849109, 9131260, 14730417, 20590599, 25324048, 24250787)
β1-adrenoceptor [ADRB1] (agonist; pEC50 6.7-7.6; human; PMID 20590599, 15716385, 24250787)
β1-adrenoceptor (agonist; pEC50 7.1; turkey; PMID 21152092)
β2-adrenoceptor [ADRB2] (agonist, full agonist; pEC50 6.8-8.4; human; PMID 12920204, 20590599, 35732075)
β2-adrenoceptor [ADRB2] (agonist, full agonist; pKi 5.4-6.2; human; PMID 2849109, 9295336, 9131260, 14730417, 20590599, 25324048)
β3-adrenoceptor [Adrb3] (agonist; pEC50 7.5-7.6; mouse; PMID 8719421, 7921620)
β3-adrenoceptor [Adrb3] (agonist; pKi 5.3; mouse; PMID 9131260, 8719421, 7921620)
β3-adrenoceptor [ADRB3] (agonist; pEC50 6.5-7.3; human; PMID 7921620, 20590599, 16129733)
β3-adrenoceptor [ADRB3] (agonist, full agonist; pKi 3.9-4.7; human; PMID 9131260, 7921620, 14730417, 21152092, 20590599, 24183974)
carbonic anhydrase 1 [CA1] (activator, activation; human; KA 90 nM; PMID 17127057)